Pathway figure: Enhanced inflammatory gene expression by IL1B; feedback control by DUSP1 and feed-forward control by ZFP36
Paper: Negative Feed-forward Control of Tumor Necrosis Factor (TNF) by Tristetraprolin (ZFP36) Is Limited by the Mitogen-activated Protein Kinase Phosphatase, Dual-specificity Phosphatase 1 (DUSP1). Suharsh Shah, et al. J Biol Chem. 2016 Jan 1;291(1):110-125. PMC4697149, F1
Text mining of the figure suggests these Homo sapiens genes: IL1B, DUSP1, ZFP36, TNF

Caption: Enhanced inflammatory gene expression by IL1B; feedback control by DUSP1 and feed-forward control by ZFP36. IL1B treatment results in the activation of MAPKs. This, along with the activation of other signaling pathway and inflammatory transcription factors (e.g. NF-κB and AP-1 (not shown)), enhances expression of inflammatory genes (e.g. TNF) as well as the negative feedback regulator, DUSP1, and the feed-forward regulator, ZFP36. By binding and promoting mRNA decay and/or translational arrest of ARE-containing mRNAs, ZPF36 is a negative, incoherent, regulator of inflammatory gene expression. Following MAPK activation, the increased expression of DUSP1 is one mechanism by which MAPK activity is restored to basal level. Expression of ZFP36 depends on MAPK activation, and this limits the expression of ARE-containing inflammatory mRNAs, such as TNF.
